Thiamine diphosphate biosynthesis in Mycobacterium bovis (strain ATCC BAA-935 / AF2122/97)

Class: Cofactor biosynthesis

Member: Phosphomethylpyrimidine synthase, gene thiC (BQ2027_MB0431C), UniProt P66912, EC 4.1.99.17
  5-amino-1-(5-phospho-beta-D-ribosyl)imidazole + S-adenosyl-L-methionine = 4-amino-2-methyl-5-(phosphooxymethyl)pyrimidine + CO + 5'-deoxyadenosine + formate + L-methionine + 3 H(+) [RHEA:24840]
  Cofactors: [4Fe-4S] cluster
  Function: Catalyzes the synthesis of the hydroxymethylpyrimidine phosphate (HMP-P) moiety of thiamine from aminoimidazole ribotide (AIR) in a radical S-adenosyl-L-methionine (SAM)-dependent reaction.
  Evidence for the pathway: by sequence model
Member: Thiazole synthase, gene thiG (BQ2027_MB0425), UniProt P59948, EC 2.8.1.10
  [ThiS sulfur-carrier protein]-C-terminal-Gly-aminoethanethioate + 2-iminoacetate + 1-deoxy-D-xylulose 5-phosphate = [ThiS sulfur-carrier protein]-C-terminal Gly-Gly + 2-[(2R,5Z)-2-carboxy-4-methylthiazol-5(2H)-ylidene]ethyl phosphate + 2 H2O + H(+) [RHEA:26297]
  Location: Cytoplasm
  Function: Catalyzes the rearrangement of 1-deoxy-D-xylulose 5-phosphate (DXP) to produce the thiazole phosphate moiety of thiamine. Sulfur is provided by the thiocarboxylate moiety of the carrier protein ThiS. In vitro, sulfur can be provided by H(2)S.

Sub-pathway: 4-amino-2-methyl-5-diphosphomethylpyrimidine from 5-amino-1-(5-phospho-D-ribosyl)imidazole
Step 2 of 3: Hydroxymethylpyrimidine/phosphomethylpyrimidine kinase, gene thiD (BQ2027_MB0430C), UniProt P66914, EC 2.7.1.49, 2.7.4.7
  4-amino-5-hydroxymethyl-2-methylpyrimidine + ATP = 4-amino-2-methyl-5-(phosphooxymethyl)pyrimidine + ADP + H(+) [RHEA:23096]
  4-amino-2-methyl-5-(phosphooxymethyl)pyrimidine + ATP = 4-amino-2-methyl-5-(diphosphooxymethyl)pyrimidine + ADP [RHEA:19893]
Step 3 of 3: Hydroxymethylpyrimidine/phosphomethylpyrimidine kinase, gene thiD (BQ2027_MB0430C), UniProt P66914, EC 2.7.1.49, 2.7.4.7
  4-amino-5-hydroxymethyl-2-methylpyrimidine + ATP = 4-amino-2-methyl-5-(phosphooxymethyl)pyrimidine + ADP + H(+) [RHEA:23096]
  4-amino-2-methyl-5-(phosphooxymethyl)pyrimidine + ATP = 4-amino-2-methyl-5-(diphosphooxymethyl)pyrimidine + ADP [RHEA:19893]
  Function: Catalyzes the phosphorylation of hydroxymethylpyrimidine phosphate (HMP-P) to HMP-PP, and of HMP to HMP-P.

Sub-pathway: thiamine phosphate from 4-amino-2-methyl-5-diphosphomethylpyrimidine and 4-methyl-5-(2-phosphoethyl)-thiazole
Step 1 of 1: Thiamine-phosphate synthase, gene thiE (BQ2027_MB0422C), UniProt P66917, EC 2.5.1.3
  2-[(2R,5Z)-2-carboxy-4-methylthiazol-5(2H)-ylidene]ethyl phosphate + 4-amino-2-methyl-5-(diphosphooxymethyl)pyrimidine + 2 H(+) = thiamine phosphate + CO2 + diphosphate [RHEA:47844]
  2-(2-carboxy-4-methylthiazol-5-yl)ethyl phosphate + 4-amino-2-methyl-5-(diphosphooxymethyl)pyrimidine + 2 H(+) = thiamine phosphate + CO2 + diphosphate [RHEA:47848]
  4-methyl-5-(2-phosphooxyethyl)-thiazole + 4-amino-2-methyl-5-(diphosphooxymethyl)pyrimidine + H(+) = thiamine phosphate + diphosphate [RHEA:22328]
  Cofactors: Mg(2+)
  Function: Condenses 4-methyl-5-(beta-hydroxyethyl)thiazole monophosphate (THZ-P) and 2-methyl-4-amino-5-hydroxymethyl pyrimidine pyrophosphate (HMP-PP) to form thiamine monophosphate (TMP).
  Evidence for the pathway: by sequence model
